Candidate Homo sapiens genes, from OCR of the figure and alias matching: BAX, SMAD2, SMAD3
Candidate Mus musculus genes, from OCR of the figure and alias matching: Bax, Smad2, Smad3

Caption: Integrative schematic linking key signaling pathways and intervention points of fibroblast-targeted NDDSs. Representative NDDS platforms, including nanoparticles, hydrogels, liposomes, and nanofibers, enable targeted delivery to fibroblasts and promote the transition from quiescent to activated states. YAP-mediated mechanotransduction regulates fibroblast transcription via YAP–TEAD complex formation, while ROS-activated MAPK signaling controls p38 phosphorylation and HIF-1α-dependent balancing of LC3-II (microtubule-associated protein 1 light chain 3-II)-associated autophagy and Bax-mediated apoptosis, thereby determining fibroblast proliferation, survival, or cell death. In addition, NDDS-mediated immunomodulation promotes M2 macrophage polarization through TGF-β–associated Smad2/3 and PI3K/AKT signaling, indirectly supporting fibroblast activation and tissue repair. Created in BioRender. Huang, Q. (2026) https://BioRender.com/ghlfwlx
Paper: Fibroblast-Targeted Nanodelivery Systems: Mechanisms of Collagen Remodeling Regulation and Novel Strategies for Scar Repair. Junshan Lan, et al. Pharmaceutics. 2026 Feb;18(2). PMC12943864, F5
Pathway figure: Integrative schematic linking key signaling pathways and intervention points of fibroblast-targeted NDDSs
